Proteomic Analysis of Pleural Effusions from COVID-19 Deceased Patients: Enhanced Inflammatory Markers
Proteomic Analysis of Pleural Effusions from COVID-19 Deceased Patients: Enhanced Inflammatory Markers. Ali Razaghi, et al. Diagnostics (Basel). 2022 Nov;12(11):2789. PMC9689825, F1

Cytokine release via activation of JAK/STAT signalling pathway following SARS-Cov-2 infection resulting in ARDS related to COVID-19. Abbreviations: ACE2: Angiotensin-converting enzyme 2, CXCL9: Chemokine (C–X–C motif) ligand 9, IL: interleukin, JAK: Janus kinase, and STAT: signal transducer and activator of transcription.

Candidate Homo sapiens genes, from OCR of the figure and alias matching: ACE2, JAK1, JAK2, JAK3, TYK2, CXCL8, IL6, CXCL9, SOAT1, STAT1, STAT2, STAT3, STAT4, STAT6, STAT5A, STAT5B, GEN1, LINC00689
